Organism: Neisseria meningitidis serogroup C

Member: Glutamate racemase, gene murI, UniProt Q9RMM3, EC 5.1.1.3
  L-glutamate = D-glutamate [RHEA:12813]
  Function: Provides the (R)-glutamate required for cell wall biosynthesis.
  Evidence for the pathway: by sequence model

Pathway: peptidoglycan biosynthesis (cell wall biogenesis) in Neisseria meningitidis serogroup C.
